Caption: The results of the reactome pathway analysis. The protein extracts from the HEK293 cells were used for the immunoprecipitation study. There were 202 proteins with a two-fold increase (Klotho Ab vs. non-specific IgG) identified by the immunoprecipitation (IP)/LC/MS/MS analysis, and followed by reactome pathway analysis. (A) Plot of the pathways with p value less than 0.05. The significant pathways were marked as yellow lines. (B) Plots of the pathways of the cell cycle and mitosis. Three significant pathways of cell cycle and mitosis, Aurora kinase A (AURKA) activation, clearance of nuclear envelope, and recruitment of NuMA are shown and marked with orange lines.
Paper: Klotho Exerts an Emerging Role in Cytokinesis. Chiao-Yin Sun, et al. Genes (Basel). 2020 Sep;11(9):1048. PMC7565453, F1
Pathway figure: Results of the reactome pathway analysis
